Metabolic profile of thiamine biosynthesis pathway in S
Mobile genetic element proliferation and gene inactivation impact over the genome structure and metabolic capabilities of Sodalis glossinidius, the secondary endosymbiont of tsetse flies. Eugeni Belda, et al. BMC Genomics. 2010;11:449-449. PMC3091646, F5

Metabolic profile of thiamine biosynthesis pathway in S. glossinidius and W. glossinidia. (A) Schematic diagram of thiamine biosynthesis pathway. Reactions coloured in blue represents the functional profile of thiamine biosynthesis in W. glossinidia, whereas reactions coloured in green represents the functional profile of thiamine biosynthesis in S. glossinidius; Pseudogenized activities are represented by dashed lines. Functional thiamine ABC transport system, thiamine kinase (thiK) and thiamine phosphate kinase (thiL) allow thiamine diphosphate biosynthesis from exogenous thiamine. (B) Structure of the thiamine biosynthesis operon in S. glossinidius, E. coli K12, and W. glossinidia. Functional genes (blue), pseudogenes (red), and the thiS gene of W. glossinidia characterized in this study (green). The thiH gene in S. glossinidius corresponds to an originally annotated gene (SG0136) with a premature stop codon detected during the reannotation process (*1)

Candidate Homo sapiens genes, from OCR of the figure and alias matching: ACAT1, ATP8A2, NFS1, ANXA5, PPP4C, SEMG1, APRT, MFAP1, TXNIP, ACY1, DES, WDTC1, ABCB6, KRT12, SECTM1, MTCO2P12
